# COLEC11 mutation
KEGG variant 78989v1, Homo sapiens
Type: Loss of function
Gene: COLEC11  collectin-11 isoform a precursor

[Variations]
mutations; OmimVar: 612502

[Networks]
Complement cascade (nt06513)

[Diseases]
3MC syndrome (H01887)

[References]
Rooryck C et al. Mutations in lectin complement pathway genes COLEC11 and MASP1 cause 3MC syndrome. Nat Genet 43:197-203 (2011) doi:10.1038/ng.757
